NUP82 (SGD:S000003597)
GO-CAM causal activity model. Organism: Saccharomyces cerevisiae S288C.

Annotated activities:
- NUP82 acts in mRNA export from nucleus [PMID 7559751]
- NUP82 acts in ribosomal large subunit export from nucleus [PMID 11739405]
- NUP82 acts in ribosomal small subunit export from nucleus [PMID 10465789]
- NUP82 acts in protein import into nucleus [PMID 15294903]
- NUP82 acts in protein export from nucleus [PMID 15294903]
- NUP82 has structural constituent of nuclear pore [PMID 18046406]
Other statements:
- NUP82 (located in cytosol) [PMID 22932476]
- NUP82 (located in nucleus) [PMID 22932476]
- NUP82 (part of nuclear pore cytoplasmic filaments) [PMID 9736720]
- NUP82 (part of nuclear pore linkers) [PMID 18046406]
- NUP82 (part of nuclear pore) [PMID 10684247]